Pathway: protein ubiquitination
Organism: Bos taurus (Bovine) (part 1 of 4)

Class: Protein modification

Member: Anaphase-promoting complex subunit 10, gene ANAPC10, UniProt Q2YDH1
  Function: Component of the anaphase promoting complex/cyclosome (APC/C), a cell cycle-regulated E3 ubiquitin ligase that controls progression through the cell cycle (By similarity). APC/C acts by mediating ubiquitination and subsequent degradation of target proteins: it mainly mediates the formation of 'Lys-11'-linked polyubiquitin chains and, to a lower extent, the formation of 'Lys-48'- and 'Lys-63'-linked polyubiquitin chains (By similarity). APC/C catalyzes assembly of branched 'Lys-11'-/'Lys-48'-linked branched ubiquitin chains on target proteins (By similarity). APC/C is activated by CDC20 in the metaphase/anaphase transition of cell cycle, targeting the degradation of cyclin B and securin (By similarity). APC/C is regulated by the mitotic checkpoint complex (MCC), which inhibits APC/C and delays chromosome segregation (By similarity).
  Evidence for the pathway: by similarity
Member: Anaphase-promoting complex subunit 11, gene ANAPC11, UniProt Q3ZCF6
  Location: Cytoplasm. Nucleus
  Function: Component of the anaphase promoting complex/cyclosome (APC/C), a cell cycle-regulated E3 ubiquitin ligase that controls progression through the cell cycle (By similarity). Together with ANAPC2, forms the catalytic component of the E3 ubiquitin ligase complex (By similarity). APC/C acts by mediating ubiquitination and subsequent degradation of target proteins: it mainly mediates the formation of 'Lys-11'-linked polyubiquitin chains and, to a lower extent, the formation of 'Lys-48'- and 'Lys-63'-linked polyubiquitin chains (By similarity). APC/C catalyzes assembly of branched 'Lys-11'-/'Lys-48'-linked branched ubiquitin chains on target proteins (By similarity). APC/C is activated by CDC20 in the metaphase/anaphase transition of cell cycle, targeting the degradation of cyclin B and securin (By similarity). APC/C is regulated by the mitotic checkpoint complex (MCC), which inhibits APC/C and delays chromosome segregation (By similarity).
  Evidence for the pathway: by similarity
Member: Anaphase-promoting complex subunit 13, gene ANAPC13, UniProt Q2NKV2
  Location: Nucleus
  Function: Component of the anaphase promoting complex/cyclosome (APC/C), a cell cycle-regulated E3 ubiquitin ligase that controls progression through the cell cycle (By similarity). APC/C acts by mediating ubiquitination and subsequent degradation of target proteins: it mainly mediates the formation of 'Lys-11'-linked polyubiquitin chains and, to a lower extent, the formation of 'Lys-48'- and 'Lys-63'-linked polyubiquitin chains (By similarity). APC/C catalyzes assembly of branched 'Lys-11'-/'Lys-48'-linked branched ubiquitin chains on target proteins (By similarity). APC/C is activated by CDC20 in the metaphase/anaphase transition of cell cycle, targeting the degradation of cyclin B and securin (By similarity). APC/C is regulated by the mitotic checkpoint complex (MCC), which inhibits APC/C and delays chromosome segregation (By similarity).
  Evidence for the pathway: by similarity
Member: Anaphase-promoting complex subunit 15, gene ANAPC15, UniProt Q3SZ31
  Function: Component of the anaphase promoting complex/cyclosome (APC/C), a cell cycle-regulated E3 ubiquitin ligase that controls progression through the cell cycle (By similarity). APC/C acts by mediating ubiquitination and subsequent degradation of target proteins: it mainly mediates the formation of 'Lys-11'-linked polyubiquitin chains and, to a lower extent, the formation of 'Lys-48'- and 'Lys-63'-linked polyubiquitin chains (By similarity). APC/C catalyzes assembly of branched 'Lys-11'-/'Lys-48'-linked branched ubiquitin chains on target proteins (By similarity). APC/C is activated by CDC20 in the metaphase/anaphase transition of cell cycle, targeting the degradation of cyclin B and securin (By similarity). APC/C is regulated by the mitotic checkpoint complex (MCC), which inhibits APC/C and delays chromosome segregation (By similarity). Also required for degradation of CDC20 (By similarity).
  Evidence for the pathway: by similarity
Member: Anaphase-promoting complex subunit 16, gene ANAPC16, UniProt Q58DR0
  Location: Cytoplasm. Nucleus. Chromosome, centromere, kinetochore
  Function: Component of the anaphase promoting complex/cyclosome (APC/C), a cell cycle-regulated E3 ubiquitin ligase that controls progression through the cell cycle (By similarity). APC/C acts by mediating ubiquitination and subsequent degradation of target proteins: it mainly mediates the formation of 'Lys-11'-linked polyubiquitin chains and, to a lower extent, the formation of 'Lys-48'- and 'Lys-63'-linked polyubiquitin chains (By similarity). APC/C catalyzes assembly of branched 'Lys-11'-/'Lys-48'-linked branched ubiquitin chains on target proteins (By similarity). APC/C is activated by CDC20 in the metaphase/anaphase transition of cell cycle, targeting the degradation of cyclin B and securin (By similarity). APC/C is regulated by the mitotic checkpoint complex (MCC), which inhibits APC/C and delays chromosome segregation (By similarity).
  Evidence for the pathway: by similarity
Member: E3 ubiquitin-protein ligase ARIH1, gene ARIH1, UniProt A2VEA3, EC 2.3.2.31
  [E2 ubiquitin-conjugating enzyme]-S-ubiquitinyl-L-cysteine + [acceptor protein]-L-lysine = [E2 ubiquitin-conjugating enzyme]-L-cysteine + [acceptor protein]-N(6)-ubiquitinyl-L-lysine.
  Regulation: Autoinhibited by the ariadne domain, which masks the second RING-type zinc finger that contains the active site and inhibits the E3 activity. Inhibition is relieved upon binding to neddylated cullin-RING ubiquitin ligase complexes, which activate the E3 ligase activity of ARIH1.
  Location: Cytoplasm. Nucleus. Nucleus, Cajal body
  Evidence for the pathway: by similarity
Member: Ankyrin repeat and SOCS box protein 11, gene ASB11, UniProt Q3SZE4
  Location: Endoplasmic reticulum
  Function: Substrate-recognition component of a cullin-5-RING E3 ubiquitin-protein ligase complex (ECS complex, also named CRL5 complex), which mediates the ubiquitination and subsequent proteasomal degradation of target proteins, such as BIK, DIRAS2 and RPN1. The ECS(ASB11) complex acts as a regulator of the endoplasmic reticulum unfolded protein response by mediating ubiquitination and degradation of BIK.
  Evidence for the pathway: by similarity
Member: Ankyrin repeat and SOCS box protein 15, gene ASB15, UniProt Q8HXA6
  Function: May be a substrate-recognition component of a SCF-like ECS (Elongin-Cullin-SOCS-box protein) E3 ubiquitin-protein ligase complex which mediates the ubiquitination and subsequent proteasomal degradation of target proteins.
Member: Ankyrin repeat and SOCS box protein 17, gene ASB17, UniProt Q32KY8
  Function: May be a substrate-recognition component of a SCF-like ECS (Elongin-Cullin-SOCS-box protein) E3 ubiquitin-protein ligase complex which mediates the ubiquitination and subsequent proteasomal degradation of target proteins.
Member: Ankyrin repeat and SOCS box protein 2, gene ASB2, UniProt Q3SX45
  Location: Cytoplasm, cytoskeleton, stress fiber. Cytoplasm, myofibril, sarcomere, Z line
  Function: Substrate-recognition component of a SCF-like ECS (Elongin-Cullin-SOCS-box protein) E3 ubiquitin-protein ligase complex which mediates the ubiquitination and subsequent proteasomal degradation of target proteins (By similarity). Mediates Notch-induced ubiquitination and degradation of substrates including E2A and JAK2 (By similarity). Required during embryonic heart development for complete heart looping (By similarity). Required for cardiomyocyte differentiation (By similarity). Involved in myogenic differentiation and targets filamin FLNB for proteasomal degradation but not filamin FLNA (By similarity). Also targets DES for proteasomal degradation (By similarity). Acts as a negative regulator of skeletal muscle mass (By similarity).
Member: Ankyrin repeat and SOCS box protein 3, gene ASB3, UniProt Q08DV6
  Function: Probable substrate-recognition component of a SCF-like ECS (Elongin-Cullin-SOCS-box protein) E3 ubiquitin-protein ligase complex which mediates the ubiquitination and subsequent proteasomal degradation of target proteins. Recognizes TNFRSF1B (By similarity).
Member: Ankyrin repeat and SOCS box protein 5, gene ASB5, UniProt Q17QS6
  Function: May be a substrate-recognition component of a SCF-like ECS (Elongin-Cullin-SOCS-box protein) E3 ubiquitin-protein ligase complex which mediates the ubiquitination and subsequent proteasomal degradation of target proteins. May play a role in the initiation of arteriogenesis (By similarity).
Member: Ankyrin repeat and SOCS box protein 8, gene ASB8, UniProt Q08E43
  Location: Cytoplasm
  Function: May be a substrate-recognition component of a SCF-like ECS (Elongin-Cullin-SOCS-box protein) E3 ubiquitin-protein ligase complex which mediates the ubiquitination and subsequent proteasomal degradation of target proteins. Inhibits IFN-beta production through the IRF3 signaling pathway by targeting TBK1 via 'Lys-48'-linked ubiquitination, leading to its proteasomal degradation.
Member: Breast cancer type 1 susceptibility protein homolog, gene BRCA1, UniProt Q864U1, EC 2.3.2.27
  S-ubiquitinyl-[E2 ubiquitin-conjugating enzyme]-L-cysteine + [acceptor protein]-L-lysine = [E2 ubiquitin-conjugating enzyme]-L-cysteine + N(6)-ubiquitinyl-[acceptor protein]-L-lysine.
  Location: Nucleus. Chromosome. Cytoplasm
  Function: E3 ubiquitin-protein ligase that specifically mediates the formation of 'Lys-6'-linked polyubiquitin chains and plays a central role in DNA repair by facilitating cellular responses to DNA damage. It is unclear whether it also mediates the formation of other types of polyubiquitin chains. The BRCA1-BARD1 heterodimer coordinates a diverse range of cellular pathways such as DNA damage repair, ubiquitination and transcriptional regulation to maintain genomic stability. Regulates centrosomal microtubule nucleation. Required for appropriate cell cycle arrests after ionizing irradiation in both the S-phase and the G2 phase of the cell cycle. Required for FANCD2 targeting to sites of DNA damage. Inhibits lipid synthesis by binding to inactive phosphorylated ACACA and preventing its dephosphorylation. Contributes to homologous recombination repair (HRR) via its direct interaction with PALB2, fine-tunes recombinational repair partly through its modulatory role in the PALB2-dependent loading of BRCA2-RAD51 repair machinery at DNA breaks. Component of the BRCA1-RBBP8 complex which regulates CHEK1 activation and controls cell cycle G2/M checkpoints on DNA damage via BRCA1-mediated ubiquitination of RBBP8. Acts as a transcriptional activator.
Member: Cell division cycle protein 23 homolog, gene CDC23, UniProt A1A4R8
  Function: Component of the anaphase promoting complex/cyclosome (APC/C), a cell cycle-regulated E3 ubiquitin ligase that controls progression through the cell cycle (By similarity). APC/C acts by mediating ubiquitination and subsequent degradation of target proteins: it mainly mediates the formation of 'Lys-11'-linked polyubiquitin chains and, to a lower extent, the formation of 'Lys-48'- and 'Lys-63'-linked polyubiquitin chains (By similarity). APC/C catalyzes assembly of branched 'Lys-11'-/'Lys-48'-linked branched ubiquitin chains on target proteins (By similarity). APC/C is activated by CDC20 in the metaphase/anaphase transition of cell cycle, targeting the degradation of cyclin B and securin (By similarity). APC/C is regulated by the mitotic checkpoint complex (MCC), which inhibits APC/C and delays chromosome segregation (By similarity).
  Evidence for the pathway: by similarity
Member: Anaphase-promoting complex subunit CDC26, gene CDC26, UniProt Q3SZT7
  Location: Nucleus
  Function: Component of the anaphase promoting complex/cyclosome (APC/C), a cell cycle-regulated E3 ubiquitin ligase that controls progression through the cell cycle (By similarity). Together with the RING-H2 protein ANAPC11, forms the catalytic component of the E3 ubiquitin ligase complex (By similarity). APC/C acts by mediating ubiquitination and subsequent degradation of target proteins: it mainly mediates the formation of 'Lys-11'-linked polyubiquitin chains and, to a lower extent, the formation of 'Lys-48'- and 'Lys-63'-linked polyubiquitin chains (By similarity). APC/C catalyzes assembly of branched 'Lys-11'-/'Lys-48'-linked branched ubiquitin chains on target proteins (By similarity). APC/C is activated by CDC20 in the metaphase/anaphase transition of cell cycle, targeting the degradation of cyclin B and securin (By similarity). APC/C is regulated by the mitotic checkpoint complex (MCC), which inhibits APC/C and delays chromosome segregation (By similarity). May recruit the E2 ubiquitin-conjugating enzymes to the complex (By similarity).
  Evidence for the pathway: by similarity
Member: Cell division cycle protein 27 homolog, gene CDC27, UniProt A7Z061
  Location: Nucleus. Cytoplasm, cytoskeleton, spindle
  Function: Component of the anaphase promoting complex/cyclosome (APC/C), a cell cycle-regulated E3 ubiquitin ligase that controls progression through the cell cycle (By similarity). APC/C acts by mediating ubiquitination and subsequent degradation of target proteins: it mainly mediates the formation of 'Lys-11'-linked polyubiquitin chains and, to a lower extent, the formation of 'Lys-48'- and 'Lys-63'-linked polyubiquitin chains (By similarity). APC/C catalyzes assembly of branched 'Lys-11'-/'Lys-48'-linked branched ubiquitin chains on target proteins (By similarity). APC/C is activated by CDC20 in the metaphase/anaphase transition of cell cycle, targeting the degradation of cyclin B and securin (By similarity). APC/C is regulated by the mitotic checkpoint complex (MCC), which inhibits APC/C and delays chromosome segregation (By similarity).
  Evidence for the pathway: by similarity
Member: Cytokine-inducible SH2-containing protein, gene CISH, UniProt Q2HJ53
  Function: SOCS family proteins form part of a classical negative feedback system that regulates cytokine signal transduction. CIS is involved in the negative regulation of cytokines that signal through the JAK-STAT5 pathway such as erythropoietin, prolactin and interleukin 3 (IL3) receptor. Inhibits STAT5 trans-activation by suppressing its tyrosine phosphorylation (By similarity). May be a substrate recognition component of a SCF-like ECS (Elongin BC-CUL2/5-SOCS-box protein) E3 ubiquitin-protein ligase complex which mediates the ubiquitination and subsequent proteasomal degradation of target proteins (By similarity).
Member: Protein cereblon, gene CRBN, UniProt Q0P564
  Location: Cytoplasm. Nucleus. Membrane; Peripheral membrane protein
  Function: Substrate recognition component of a DCX (DDB1-CUL4-X-box) E3 protein ligase complex that mediates the ubiquitination and subsequent proteasomal degradation of target proteins, such as MEIS2, ILF2, GLUL, IKZF1 and CSNK1A1 (By similarity). Normal degradation of key regulatory proteins is required for normal limb outgrowth and expression of the fibroblast growth factor FGF8 (By similarity). Maintains presynaptic glutamate release and consequently cognitive functions, such as memory and learning, by negatively regulating large-conductance calcium-activated potassium (BK) channels in excitatory neurons (By similarity). Likely to function by regulating the assembly and neuronal surface expression of BK channels via its interaction with KCNT1 (By similarity). May also be involved in regulating anxiety-like behaviors via a BK channel-independent mechanism (By similarity). Plays a negative role in TLR4 signaling by interacting with TRAF6 and ECSIT, leading to inhibition of ECSIT ubiquitination, an important step of the signaling (By similarity).
  Evidence for the pathway: by similarity
Member: DDB1- and CUL4-associated factor 11, gene DCAF11, UniProt Q5E9I8
  Function: May function as a substrate receptor for CUL4-DDB1 E3 ubiquitin-protein ligase complex.
Member: DDB1- and CUL4-associated factor 12, gene DCAF12, UniProt Q3MHH0
  Location: Cytoplasm. Cytoplasm, cytoskeleton, microtubule organizing center, centrosome. Nucleus
  Function: Substrate-recognition component of a DCX (DDB1-CUL4-X-box) E3 ubiquitin-protein ligase complex of the DesCEND (destruction via C-end degrons) pathway, which recognizes a C-degron located at the extreme C terminus of target proteins, leading to their ubiquitination and degradation. The C-degron recognized by the DesCEND pathway is usually a motif of less than ten residues and can be present in full-length proteins, truncated proteins or proteolytically cleaved forms (By similarity). The DCX(DCAF12) complex specifically recognizes proteins with a diglutamate (Glu-Glu) at the C-terminus, such as MAGEA3, MAGEA6 and CCT5, leading to their ubiquitination and degradation. Ubiquitination of MAGEA3, MAGEA6 by DCX(DCAF12) complex is required for starvation-induced autophagy (By similarity). Also directly recognizes the C-terminal glutamate-leucine (Glu-Leu) degron as an alternative degron in proteins such as MOV10, leading to their ubiquitination and degradation. Controls the protein level of MOV10 during spermatogenesis and in T cells, especially after their activation (By similarity).
  Evidence for the pathway: by similarity
Member: DDB1- and CUL4-associated factor 15, gene DCAF15, UniProt Q3SZD5
  Function: Substrate-recognition component of the DCX(DCAF15) complex, a cullin-4-RING E3 ubiquitin-protein ligase complex that mediates ubiquitination and degradation of target proteins. The DCX(DCAF15) complex acts as a regulator of the natural killer (NK) cells effector functions, possibly by mediating ubiquitination and degradation of cohesin subunits SMC1A and SMC3. May play a role in the activation of antigen-presenting cells (APC) and their interaction with NK cells.
  Evidence for the pathway: by similarity
Member: DDB1- and CUL4-associated factor 16, gene DCAF16, UniProt Q2HJA2
  Location: Nucleus
  Function: Functions as a substrate recognition component for CUL4-DDB1 E3 ubiquitin-protein ligase complex, which mediates ubiquitination and proteasome-dependent degradation of nuclear proteins.
Member: DDB1- and CUL4-associated factor 4, gene DCAF4, UniProt Q58DC2
  Function: May function as a substrate receptor for CUL4-DDB1 E3 ubiquitin-protein ligase complex.
Member: DET1- and DDB1-associated protein 1, gene DDA1, UniProt Q5E9A9
  Function: Functions as a component of numerous distinct DCX (DDB1-CUL4-X-box) E3 ubiquitin-protein ligase complexes which mediate the ubiquitination and subsequent proteasomal degradation of target proteins. In the DCX complexes, acts as a scaffolding subunit required to stabilize the complex.
  Evidence for the pathway: by similarity
Member: DNA damage-binding protein 1, gene DDB1, UniProt A1A4K3
  Location: Cytoplasm. Nucleus
  Function: Involved in DNA repair and protein ubiquitination, as part of the UV-DDB complex and DCX (DDB1-CUL4-X-box) complexes, respectively (By similarity). Core component of the UV-DDB complex (UV-damaged DNA-binding protein complex), a complex that recognizes UV-induced DNA damage and recruits proteins of the nucleotide excision repair pathway (the NER pathway) to initiate DNA repair (By similarity). The UV-DDB complex preferentially binds to cyclobutane pyrimidine dimers (CPD), 6-4 photoproducts (6-4 PP), apurinic sites and short mismatches. Component of numerous distinct DCX (DDB1-CUL4-X-box) E3 ubiquitin-protein ligase complexes which mediate the ubiquitination and subsequent proteasomal degradation of target proteins (By similarity). The functional specificity of the DCX E3 ubiquitin-protein ligase complex is determined by the variable substrate recognition component recruited by DDB1 (By similarity). DCX(DDB2) (also known as DDB1-CUL4-ROC1, CUL4-DDB-ROC1 and CUL4-DDB-RBX1) may ubiquitinate histone H2A, histone H3 and histone H4 at sites of UV-induced DNA damage (By similarity). The ubiquitination of histones may facilitate their removal from the nucleosome and promote subsequent DNA repair (By similarity). DCX(DDB2) also ubiquitinates XPC, which may enhance DNA-binding by XPC and promote NER (By similarity). DCX(DTL) plays a role in PCNA-dependent polyubiquitination of CDT1 and MDM2-dependent ubiquitination of TP53 in response to radiation-induced DNA damage and during DNA replication (By similarity). DCX(ERCC8) (the CSA complex) plays a role in transcription-coupled repair (TCR) (By similarity). The DDB1-CUL4A-DTL E3 ligase complex regulates the circadian clock function by mediating the ubiquitination and degradation of CRY1 (By similarity). DDB1-mediated CRY1 degradation promotes FOXO1 protein stability and FOXO1-mediated gluconeogenesis in the liver (By similarity). By acting on TET dioxygenases, essential for oocyte maintenance at the primordial follicle stage, hence essential for female fertility (By similarity). Maternal factor required for proper zygotic genome activation and genome reprogramming (By similarity).
  Evidence for the pathway: by similarity
Member: DNA damage-binding protein 2, gene DDB2, UniProt Q0VBY8
  Location: Nucleus. Chromosome
  Function: Protein, which is both involved in DNA repair and protein ubiquitination, as part of the UV-DDB complex and DCX (DDB1-CUL4-X-box) complexes, respectively. Core component of the UV-DDB complex (UV-damaged DNA-binding protein complex), a complex that recognizes UV-induced DNA damage and recruit proteins of the nucleotide excision repair pathway (the NER pathway) to initiate DNA repair. The UV-DDB complex preferentially binds to cyclobutane pyrimidine dimers (CPD), 6-4 photoproducts (6-4 PP), apurinic sites and short mismatches. Also functions as the substrate recognition module for the DCX (DDB2-CUL4-X-box) E3 ubiquitin-protein ligase complex DDB2-CUL4-ROC1 (also known as CUL4-DDB-ROC1 and CUL4-DDB-RBX1). The DDB2-CUL4-ROC1 complex may ubiquitinate histone H2A, histone H3 and histone H4 at sites of UV-induced DNA damage. The ubiquitination of histones may facilitate their removal from the nucleosome and promote subsequent DNA repair. The DDB2-CUL4-ROC1 complex also ubiquitinates XPC, which may enhance DNA-binding by XPC and promote NER. The DDB2-CUL4-ROC1 complex also ubiquitinates KAT7/HBO1 in response to DNA damage, leading to its degradation: recognizes KAT7/HBO1 following phosphorylation by ATR.
Member: Dynein axonemal heavy chain 12, gene DNAH12, UniProt Q58CT0
  Location: Cell projection, cilium, flagellum
  Function: Involved in spermiogenesis. Plays a role in the proper organization of axoneme in sperm flagella, but not in cilia, by recruiting DNAH1 and DNALI1 to flagellum.
  Function: May be a substrate-recognition component of a SCF-like ECS (Elongin-Cullin-SOCS-box protein) E3 ubiquitin-protein ligase complex which mediates the ubiquitination and subsequent proteasomal degradation of target proteins.
Member: Elongin-C, gene ELOC, UniProt Q2KII4
  Location: Nucleus
  Function: Component of the Elongin complex, also known as SIII, a general transcription elongation factor that increases the RNA polymerase II transcription elongation past template-encoded arresting sites; subunit A is transcriptionally active and its transcription activity is strongly enhanced by binding to the dimeric complex of the SIII regulatory subunits B and C (Elongin BC complex) (By similarity). In embryonic stem cells, the elongin BC complex is recruited by EPOP to Polycomb group (PcG) target genes in order generate genomic region that display both active and repressive chromatin properties, an important feature of pluripotent stem cells (By similarity).
  Function: Core component of multiple cullin-RING-based ECS (ElonginB/C-CUL2/5-SOCS-box protein) E3 ubiquitin-protein ligase complexes, which mediate the ubiquitination of target proteins. By binding to BC-box motifs it seems to link target recruitment subunits, like VHL and members of the SOCS box family, to Cullin/RBX1 modules that activate E2 ubiquitination enzymes. Component the von Hippel-Lindau ubiquitination complex CBC(VHL). A number of ECS complexes (containing either KLHDC2, KLHDC3, KLHDC10, APPBP2, FEM1A, FEM1B or FEM1C as substrate-recognition component) are part of the DesCEND (destruction via C-end degrons) pathway, which recognizes a C-degron located at the extreme C terminus of target proteins, leading to their ubiquitination and degradation. The ECS(ASB9) complex mediates ubiquitination and degradation of CKB. As part of a multisubunit ubiquitin ligase complex, polyubiquitinates monoubiquitinated POLR2A (By similarity). ECS(LRR1) ubiquitinates MCM7 and promotes CMG replisome disassembly by VCP and chromatin extraction during S-phase (By similarity). As part of the ECS(RAB40C) complex, mediates ANKRD28 ubiquitination and degradation, thereby inhibiting protein phosphatase 6 (PP6) complex activity and focal adhesion assembly during cell migration (By similarity). The ECS(ASB7) complex acts a negative regulator of H3K9me3 histone mark by mediating ubiquitination and degradation of SUV39H1 (By similarity). As part of the ECS(LRRC58) complex, mediates CDO1 ubiquitination and degradation, regulating cysteine catabolism (By similarity).
  Evidence for the pathway: by similarity
Member: DNA excision repair protein ERCC-8, gene ERCC8, UniProt Q5BIM8
  Location: Nucleus. Chromosome. Nucleus matrix
  Function: Substrate-recognition component of the CSA complex, a DCX (DDB1-CUL4-X-box) E3 ubiquitin-protein ligase complex, involved in transcription-coupled nucleotide excision repair (TC-NER), a process during which RNA polymerase II-blocking lesions are rapidly removed from the transcribed strand of active genes. Following recruitment to lesion-stalled RNA polymerase II (Pol II), the CSA complex mediates ubiquitination of Pol II subunit POLR2A/RPB1 at 'Lys-1268', a critical TC-NER checkpoint, governing RNA Pol II stability and initiating DNA damage excision by TFIIH recruitment. The CSA complex also promotes the ubiquitination and subsequent proteasomal degradation of ERCC6/CSB in a UV-dependent manner; ERCC6 degradation is essential for the recovery of RNA synthesis after transcription-coupled repair. Also plays a role in DNA double-strand breaks (DSSBs) repair by non-homologous end joining (NHEJ).
  Evidence for the pathway: by similarity
Member: F-box/LRR-repeat protein 12, gene FBXL12, UniProt Q32PG9
  Function: Substrate-recognition component of the SCF (SKP1-CUL1-F-box protein)-type E3 ubiquitin ligase complex. Mediates the polyubiquitination and proteasomal degradation of CAMK1 leading to disruption of cyclin D1/CDK4 complex assembly which results in G1 cell cycle arrest in lung epithelia (By similarity).
Member: F-box/LRR-repeat protein 15, gene FBXL15, UniProt E1BNS0
  Location: Cytoplasm
  Function: Substrate recognition component of a SCF (SKP1-CUL1-F-box protein) E3 ubiquitin-protein ligase complex which mediates the ubiquitination and subsequent proteasomal degradation of SMURF1, thereby acting as a positive regulator of the BMP signaling pathway. Required for dorsal/ventral pattern formation and bone mass maintenance. Also mediates ubiquitination of SMURF2 and WWP2 (By similarity).
Member: F-box/LRR-repeat protein 2, gene FBXL2, UniProt A6H779
  Location: Membrane; Lipid-anchor
  Function: Calcium-activated substrate recognition component of the SCF (SKP1-cullin-F-box protein) E3 ubiquitin-protein ligase complex, SCF(FBXL2), which mediates the ubiquitination and subsequent proteasomal degradation of target proteins (By similarity). Unlike many F-box proteins, FBXL2 does not seem to target phosphodegron within its substrates but rather calmodulin-binding motifs and is thereby antagonized by calmodulin. This is the case for the cyclins CCND2 and CCND3 which polyubiquitination and subsequent degradation are inhibited by calmodulin. Through CCND2 and CCND3 degradation induces cell-cycle arrest in G(0). SCF(FBXL2) also mediates PIK3R2 ubiquitination and proteasomal degradation thereby regulating phosphatidylinositol 3-kinase signaling and autophagy (By similarity). PCYT1A monoubiquitination by SCF(FBXL2) and subsequent degradation regulates synthesis of phosphatidylcholine, which is utilized for formation of membranes and of pulmonary surfactant. The SCF(FBXL2) complex acts as a regulator of inflammation by mediating ubiquitination and degradation of TRAF proteins (TRAF1, TRAF2, TRAF3, TRAF4, TRAF5 and TRAF6) (By similarity). The SCF(FBXL2) complex acts as a negative regulator of the NLRP3 inflammasome by mediating ubiquitination and degradation of NLRP3 (By similarity). The GGTase-3 complex, composed of PTAR1 and RABGGTB, geranylgeranylates and targets FBXL2 to the cellular membranes, where FBXL2 forms part of the SCF(FBXL2) complex that mediates the degradation of membrane-anchored proteins (By similarity).
  Evidence for the pathway: by similarity
Member: F-box/LRR-repeat protein 21, gene FBXL21, UniProt Q3ZBA7
  Location: Cytoplasm, cytosol. Nucleus
  Function: Substrate-recognition component of the SCF(FBXL21) E3 ubiquitin ligase complex involved in circadian rhythm function. Plays a key role in the maintenance of both the speed and the robustness of the circadian clock oscillation. The SCF(FBXL21) complex mainly acts in the cytosol and mediates ubiquitination of CRY proteins (CRY1 and CRY2), leading to CRY proteins stabilization. The SCF(FBXL21) complex counteracts the activity of the SCF(FBXL3) complex and protects CRY proteins from degradation. Involved in the hypothalamic suprachiasmatic nucleus (SCN) clock regulating temporal organization of the daily activities (By similarity).
Member: F-box and leucine-rich protein 22, gene FBXL22, UniProt Q2HJF2
  Location: Cytoplasm, myofibril, sarcomere, Z line
  Function: Substrate-recognition component of the SCF (SKP1-CUL1-F-box protein)-type E3 ubiquitin ligase complex. Promotes ubiquitination of sarcomeric proteins alpha-actinin-2 (ACTN2) and filamin-C (FLNC) (By similarity).
  Evidence for the pathway: by similarity
Member: F-box/LRR-repeat protein 5, gene FBXL5, UniProt A2VE78
  Cofactors: [2Fe-2S] cluster
  Regulation: An iron-sulfur cluster promotes IRP2 polyubiquitination and degradation in response to both iron and oxygen concentrations.
  Location: Cytoplasm, perinuclear region. Nucleus
  Function: Component of some SCF (SKP1-cullin-F-box) protein ligase complex that plays a central role in iron homeostasis by promoting the ubiquitination and subsequent degradation of IREB2/IRP2. The C-terminal domain of FBXL5 contains a redox-sensitive [2Fe-2S] cluster that, upon oxidation, promotes binding to IRP2 to effect its oxygen-dependent degradation. Under iron deficiency conditions, the N-terminal hemerythrin-like (Hr) region, which contains a diiron metal center, cannot bind iron and undergoes conformational changes that destabilize the FBXL5 protein and cause its ubiquitination and degradation. When intracellular iron levels start rising, the Hr region is stabilized. Additional increases in iron levels facilitate the assembly and incorporation of a redox active [2Fe-2S] cluster in the C-terminal domain. Only when oxygen level is high enough to maintain the cluster in its oxidized state can FBXL5 recruit IRP2 as a substrate for polyubiquitination and degradation. Promotes ubiquitination and subsequent degradation of the dynactin complex component DCTN1. Within the nucleus, promotes the ubiquitination of SNAI1; preventing its interaction with DNA and promoting its degradation. Negatively regulates DNA damage response by mediating the ubiquitin-proteasome degradation of the DNA repair protein NABP2.
